EC 1.2.7.4: anaerobic carbon-monoxide dehydrogenase (BRENDA) (part 3 of 4)
Reaction: CO + H2O + 2 oxidized ferredoxin = CO2 + 2 reduced ferredoxin + 2 H+

Protein in Methanosarcina thermophila: studied in [Jablonski 1992, Terlesky 1988, Lu 1994, Terlesky 1986]; strain DSM 521 [Seravalli 2008b]
Natural substrates and products in Methanosarcina thermophila: CO + ferredoxin -> ? (ferredoxin is the direct electron acceptor, the carbon-monoxide dehydrogenase complex reduces a ferredoxin which, together with membranes and associated hydrogenase, reconstitutes a CO-oxidizing:H2-evolving system) [Terlesky 1988]
Substrates and products in Methanosarcina thermophila: trichloroethylene + ? -> cis-dichloroethylene + trans-dichlororethylene + 1,1-dichloroethylene + vinyl chloride + ethylene [Jablonski 1992]; CO + H2O + ferredoxin -> CO2 + reduced ferredoxin [Terlesky 1988]; CO + H2O + acceptor -> CO2 + reduced acceptor [Seravalli 2008b]; CO + H2O + FAD -> CO2 + FADH2 (at 15% of the specific activity compared to methyl viologen) [Terlesky 1986]; CO + H2O + FMN -> CO2 + FMNH2 (at 15% of the specific activity compared to methyl viologen) [Terlesky 1986]; CO + H2O + oxidized methyl viologen -> CO2 + reduced methyl viologen (no enzyme with cofactor F420) [Terlesky 1986]
Metals and ions in Methanosarcina thermophila: Iron (CO dehydrogenase complex consists of a two-subunit nickel/iron-sulfur component and the two-subunit factor III-containing corrinoid/iron-sulfur (Co/Fe-S) component) [Jablonski 1992]; Nickel (CO dehydrogenase complex consists of a two-subunit nickel/iron-sulfur component and the two-subunit factor III-containing corrinoid/iron-sulfur (Co/Fe-S) component) [Jablonski 1992]; Iron (enzyme contains 3 iron containing centers: center A contains nickel and iron and is suggested to be the acetyl-CoA cleavage site, center B is a [4Fe-4S]2+/1+ center, center C is a fast relaxing center) [Lu 1994]; Co2+ (the multifunctional enzyme complex contains Co2+) [Terlesky 1986]; Fe-S center (the multifunctional enzyme complex contains iron-sulfur centers) [Terlesky 1986]; Ni2+ (the multifunctional enzyme complex contains Ni2+) [Terlesky 1986]; Zn2+ (the multifunctional enzyme complex contains Zn2+) [Terlesky 1986]
Activators (+) in Methanosarcina thermophila: corrinoid cofactor (the multifunctional enzyme complex contains a corrinoid cofactor) [Terlesky 1986]
Inhibitors (-) in Methanosarcina thermophila: KCN [Terlesky 1986]
KM in Methanosarcina thermophila: 1.7 mM for Trichloroethylene [Jablonski 1992]
Specific activity in Methanosarcina thermophila: 33 µmol/min/mg [Jablonski 1992]
Source tissue in Methanosarcina thermophila: culture condition:acetate-grown cell (activity of one of the CO dehydrogenases is sixfold greater in acetate-grown compared with methanol-grown cells) [Terlesky 1986]; culture condition:methanol-grown cell (activity of one of the CO dehydrogenases is sixfold greater in acetate-grown compared with methanol-grown cells) [Terlesky 1986]
Subunits in Methanosarcina thermophila: x * 89000 + x * 71000 + x * 60000 + x * 58000 + x * 19000, SDS-PAGE [Terlesky 1986]
Molecular weight in Methanosarcina thermophila: CO dehydrogenase complex consists of a two-subunit nickel/iron-sulfur component and the two-subunit factor III-containing corrinoid/iron-sulfur (Co/Fe-S) component [Jablonski 1992]; 72000 Da (beta subunit, SDS-PAGE) [Seravalli 2008b]; 19000 Da (x * 89000 + x * 71000 + x * 60000 + x * 58000 + x * 19000, SDS-PAGE) [Terlesky 1986]; 58000 Da (x * 89000 + x * 71000 + x * 60000 + x * 58000 + x * 19000, SDS-PAGE) [Terlesky 1986]; 60000 Da (x * 89000 + x * 71000 + x * 60000 + x * 58000 + x * 19000, SDS-PAGE) [Terlesky 1986]; 71000 Da (x * 89000 + x * 71000 + x * 60000 + x * 58000 + x * 19000, SDS-PAGE) [Terlesky 1986]; 89000 Da (x * 89000 + x * 71000 + x * 60000 + x * 58000 + x * 19000, SDS-PAGE) [Terlesky 1986]; 250000 Da (the native enzyme (MW 250000 Da) forms aggregates with an MW of approximately 1000000, gradient gel electrophoresis) [Terlesky 1986]; 1000000 Da (the native enzyme (MW 250000 Da) forms aggregates with an MW of approximately 1000000, gradient gel electrophoresis) [Terlesky 1986]
pH optimum in Methanosarcina thermophila: 8.4 (assay with methyl viologen) [Terlesky 1986]
Temperature optimum in Methanosarcina thermophila: 23 °C (assay at) [Terlesky 1986]
Names used in Methanosarcina thermophila: CO dehydrogenase complex [Jablonski 1992]; CODH (beta subunit of the bifunctional carbon monoxide dehydrogenase/acetyl-CoA synthase complex) [Seravalli 2008b]; CO dehydrogenase [Terlesky 1986]

Protein in Mycobacterium sp.: studied in [Park 2007, Oh 2010]; cutA1 (D5G1Y2), cutB1 (D5G1Y0), cutC1 (D5G1Y1) (large, medium and small subunit) [Song 2010]
Natural substrates and products in Mycobacterium sp.: CO + H2O + acceptor -> CO2 + reduced acceptor [Oh 2010, Song 2010]
Substrates and products in Mycobacterium sp.: CO + H2O + 2-(4-iodophenyl)-3-(4-nitrophenyl)-2H-tetrazolium chloride -> CO2 + reduced 2-(4-iodophenyl)-3-(4-nitrophenyl)-2H-tetrazolium chloride [Park 2007]; CO + H2O + oxidized 2-(4-iodophenyl)-3-(4-nitrophenyl)-2H-tetrazolium chloride -> CO2 + reduced 2-(4-iodophenyl)-3-(4-nitrophenyl)-2H-tetrazolium chloride [Oh 2010, Song 2010]
Cofactors in Mycobacterium sp.: FAD [Oh 2010]; iron-sulfur centre [Oh 2010]; molybdopterin cytosine dinucleotide [Oh 2010]
Activators (+) in Mycobacterium sp.: sodium nitroprusside (5 mM sodium nitroprusside induces CO-DH gene expression after 20 min exposure) [Park 2007]; sodium nitroprusside (activity increases in the presence of 5 mM sodium nitroprusside during 20 min incubation) [Park 2007]
Specific activity in Mycobacterium sp.: 0.006 µmol/min/mg (at 37°C) [Park 2007]
Expression in Mycobacterium sp.: up-regulated (the synthesis of CO-DH is induced in the presence of CO. The CutR protein is involved in the induction of CO-DH synthesis in the presence of CO. When the wild type strain grown on 0.2% (w/v) glucose is further grown on 0.002% (w/v) glucose for 5 h, the CO-DH activity is increased by 1.6fold relative to that detected in the same strain grown on 0.2% (w/v) glucose for additional 5 h as a control) [Oh 2010]
Variants in Mycobacterium sp.: the mutant YK002 does not produce the large subunit of CO-DH and exhibits no CO-DH activity [Song 2010]
Molecular weight in Mycobacterium sp.: 17390 Da (small subunit, calculated from sequence of cDNA) [Song 2010]; 30620 Da (medium subunit, calculated from sequence of cDNA) [Song 2010]; 85970 Da (large subunit, calculated from sequence of cDNA) [Song 2010]
Cloning in Mycobacterium sp.: expressed in Escherichia coli DH5 alpha cells [Park 2007]; expressed in Escherichia coli [Song 2010]
Names used in Mycobacterium sp.: CO dehydrogenase [Park 2007, Oh 2010]; CO-DH [Park 2007, Oh 2010, Song 2010]; CO-DH (possesses also nitric oxid dehydrogenase activity in mycobacteria) [Park 2007]

Protein in Archaeoglobus fulgidus: studied in [Möller-Zinkhan 1990, Vornolt 1995, Beeder 1994]
Natural substrates and products in Archaeoglobus fulgidus: CO + H2O + electron acceptor -> ? (key enzyme in C1-pathway of acetyl-CoA degradation) [Möller-Zinkhan 1990]
Substrates and products in Archaeoglobus fulgidus: CO + H2O + methyl viologen -> CO2 + reduced methyl viologen (catalyzes an exchange reaction between CO and the carbonyl group of acetyl-CoA) [Möller-Zinkhan 1990]; CO + H2O + oxidized methyl viologen -> CO2 + reduced methyl viologen [Beeder 1994]
Inhibitors (-) in Archaeoglobus fulgidus: CN- [Möller-Zinkhan 1990]
KM in Archaeoglobus fulgidus: 0.35 mM for CO [Möller-Zinkhan 1990]; 1.4 mM for methyl viologen [Möller-Zinkhan 1990]
Specific activity in Archaeoglobus fulgidus: 0.001-0.002 µmol/min/mg (CO2/acetyl-CoA exchange in cell extracts at 85°C) [Möller-Zinkhan 1990]; 5.7 µmol/min/mg (CO oxidation in cell-extracts at 85°C, electron acceptor methylviologen) [Möller-Zinkhan 1990]; 5.2 µmol/min/mg (pH 7.5, 65°C, cell extract) [Vornolt 1995]; 0.9 µmol/min/mg (pH 8.1, 80°C) [Beeder 1994]
Function in Archaeoglobus fulgidus: physiological function (the enzyme is involved in autotrophic CO2 fixation, carbon monoxide dehydrogenase pathway) [Vornolt 1995]
Source tissue in Archaeoglobus fulgidus: culture condition:H2/sulfate-grown cell [Vornolt 1995]
pH optimum in Archaeoglobus fulgidus: 7-9 [Möller-Zinkhan 1990]; 7.5 (assay at) [Vornolt 1995]
Temperature optimum in Archaeoglobus fulgidus: 65 °C (assay at) [Vornolt 1995]; 80 °C (assay at) [Beeder 1994]; 90 °C [Beeder 1994]
Stability in Archaeoglobus fulgidus: CN- inactivates [Möller-Zinkhan 1990]

Protein in Aeropyrum pernix: studied in [Nishimura 2010]
Substrates and products in Aeropyrum pernix: CO + H2O + methyl viologen -> CO2 + reduced methyl viologen + H+ [Nishimura 2010]; CO + H2O + NAD+ -> CO2 + NADH + H+ (the specific activity is increased by approximately 20% with NAD+ as the electron acceptor compared to methyl viologen) [Nishimura 2010]; CO + H2O + NADP+ -> CO2 + NADPH + H+ (the specific activity is increased by approximately 20% with NADP+ as the electron acceptor compared to methyl viologen) [Nishimura 2010]
Specific activity in Aeropyrum pernix: 0.96 µmol/min/mg (after 12.92fold purification, at 95°C, pH 8.0, using methylene blue as electron acceptor) [Nishimura 2010]; 2.08 µmol/min/mg (after 12.92fold purification, at 95°C, pH 8.0, using methyl viologen as electron acceptor) [Nishimura 2010]; 2.45 µmol/min/mg (after 12.92fold purification, at 95°C, pH 8.0, using NADP+ as electron acceptor) [Nishimura 2010]; 2.47 µmol/min/mg (after 12.92fold purification, at 95°C, pH 8.0, using NAD+ as electron acceptor) [Nishimura 2010]
Subunits in Aeropyrum pernix: heterotetramer (1 * 86600 + 2 * 34500 + 1 * 12600, SDS-PAGE) [Nishimura 2010]
Molecular weight in Aeropyrum pernix: 12600 Da (1 * 86600 + 2 * 34500 + 1 * 12600, SDS-PAGE) [Nishimura 2010]; 34500 Da (1 * 86600 + 2 * 34500 + 1 * 12600, SDS-PAGE) [Nishimura 2010]; 86600 Da (1 * 86600 + 2 * 34500 + 1 * 12600, SDS-PAGE) [Nishimura 2010]; 163700 Da (calculated from amino acid sequence) [Nishimura 2010]; 210000 Da (gel filtration) [Nishimura 2010]
Temperature optimum in Aeropyrum pernix: 95 °C [Nishimura 2010]
Temperature range in Aeropyrum pernix: 75-100 °C (about 65% activity at 75°C, about 75% activity at 80°C, about 80% activity at 85°C, about 90% activity at 90°C, 100% activity at 95°C, about 30% activity at 100°C, respectively) [Nishimura 2010]
Oxidation stability in Aeropyrum pernix: 100% of activity remains after 48 h of oxygen exposure, and after 168 h of air exposure, activity is 88% of the initial activity [Nishimura 2010]
Purification in Aeropyrum pernix: Q-Sepharose column chromatography, CHT-I column chromatography, and Superdex 200 gel filtration [Nishimura 2010]
Names used in Aeropyrum pernix: CODH [Nishimura 2010]

Protein in Methanococcus vannielii: studied in [DeMoll 1987]
Substrates and products in Methanococcus vannielii: CO + H2O + 1,1'-trimethylene-4,4'-dimethyl-2,2'dipyridylium dibromide -> CO2 + reduced 1,1'-trimethylene-4,4'-dimethyl-2,2'dipyridylium dibromide [DeMoll 1987]; CO + H2O + 2,3,5-triphenyltetrazolium chloride -> CO2 + reduced 2,3,5-triphenyltetrazolium chloride [DeMoll 1987]; CO + H2O + FAD -> CO2 + FADH2 [DeMoll 1987]; CO + H2O + ferredoxin -> CO2 + reduced ferredoxin [DeMoll 1987]; CO + H2O + FMN -> CO2 + FMNH2 [DeMoll 1987]; CO + H2O + methyl viologen -> CO2 + reduced methyl viologen (no activity with NAD+ and NADP+) [DeMoll 1987]
Metals and ions in Methanococcus vannielii: Nickel (contains 2 g-atoms of nickel per mol of enzyme) [DeMoll 1987]
Specific activity in Methanococcus vannielii: 190 µmol/min/mg [DeMoll 1987]
Source tissue in Methanococcus vannielii: culture condition:ammonium malate-grown cell [DeMoll 1987]; culture condition:formate-grown cell [DeMoll 1987]
Subunits in Methanococcus vannielii: tetramer (2 * 21000 + 2 * 89000, SDS-PAGE) [DeMoll 1987]
Molecular weight in Methanococcus vannielii: 21000 Da (2 * 21000 + 2 * 89000, SDS-PAGE) [DeMoll 1987]; 89000 Da (2 * 21000 + 2 * 89000, SDS-PAGE) [DeMoll 1987]; 220000 Da (nondenaturing PAGE) [DeMoll 1987]
pH optimum in Methanococcus vannielii: 10.5 [DeMoll 1987]
pH range in Methanococcus vannielii: 8-11.5 (pH 8: about 55% of maximal activity, pH 11.5: about 50% of maximal activity) [DeMoll 1987]
Oxidation stability in Methanococcus vannielii: extremely oxygen-labile, even in N2 atmosphere with less than 5 ppm O2 the pure enzyme loses a significant amount of its activity within 18 h, 2 mM dithionite protects from inactivation [DeMoll 1987]

Protein in Methanothrix soehngenii: studied in [Jetten 1989]
Substrates and products in Methanothrix soehngenii: CO + H2O + coenzyme F420 -> CO2 + reduced coenzyme F420 (1.5% of the activity with methyl viologen) [Jetten 1989]; CO + H2O + FAD -> CO2 + FADH2 (0.3% of the activity with methyl viologen) [Jetten 1989]; CO + H2O + FMN -> CO2 + FMNH2 (0.6% of the activity with methyl viologen) [Jetten 1989]; CO + H2O + methyl viologen -> CO2 + reduced methyl viologen [Jetten 1989]
Inhibitors (-) in Methanothrix soehngenii: CN- (0.2 mM, 17% inhibition in the presence of air, 32% CO and 69% N2, inhibition can be removed by O2 or CO) [Jetten 1989]
KM in Methanothrix soehngenii: 0.065 mM for methyl viologen [Jetten 1989]; 0.7 mM for CO [Jetten 1989]
Specific activity in Methanothrix soehngenii: 117 µmol/min/mg [Jetten 1989]
Subunits in Methanothrix soehngenii: tetramer (2 * 19400 + 2 * 79400, SDS-PAGE) [Jetten 1989]
Molecular weight in Methanothrix soehngenii: 19400 Da (2 * 19400 + 2 * 79400, SDS-PAGE) [Jetten 1989]; 79400 Da (2 * 19400 + 2 * 79400, SDS-PAGE) [Jetten 1989]; 190000 Da (gel filtration) [Jetten 1989]
pH optimum in Methanothrix soehngenii: 9 [Jetten 1989]
Thermal stability in Methanothrix soehngenii: 60 °C (10 min, about 10% loss of activity) [Jetten 1989]; 72 °C (10 min, complete inactivation) [Jetten 1989]
Stability in Methanothrix soehngenii: 72 h exposure to air at 4°C, about 10% loss of activity [Jetten 1989]
Oxidation stability in Methanothrix soehngenii: oxygen stable, 10% loss in activity after 72 h exposure to air at 4°C [Jetten 1989]

Protein in Methanothermobacter thermautotrophicus: studied in [Daniels 1977, Wood 1986]
Natural substrates and products in Methanothermobacter thermautotrophicus: CO + H2O + electron acceptor -> ? (extensive role of the enzyme in the acetyl-CoA pathway, it is proposed that the enzyme serves as the CO, CH3, SCoA acceptor and catalyzes the final steps of the synthesis of acetyl-CoA) [Wood 1986]
Substrates and products in Methanothermobacter thermautotrophicus: CO + H2O + coenzyme F420 -> CO2 + reduced coenzyme F420 [Daniels 1977]; CO + H2O + methyl viologen -> CO2 + reduced methyl viologen [Daniels 1977, Wood 1986]
Inhibitors (-) in Methanothermobacter thermautotrophicus: CN- (reversible) [Daniels 1977]; Hg+ [Daniels 1977]; O2 [Daniels 1977]; PCMB [Daniels 1977]
KM in Methanothermobacter thermautotrophicus: 1 mM for CO [Daniels 1977]
Specific activity in Methanothermobacter thermautotrophicus: 0.4 µmol/min/mg (enzyme activity in cell extracts at 35°C, pH 7.5, 100% CO in gas phase) [Daniels 1977]
pH optimum in Methanothermobacter thermautotrophicus: 6.7 (in cell-free extracts) [Daniels 1977]
Oxidation stability in Methanothermobacter thermautotrophicus: extreme oxygen lability [Daniels 1977]

Protein in Methanosarcina mazei: strain Gö1 [Eggen 1996]
Substrates and products in Methanosarcina mazei: CO + H2O + methyl viologen -> CO2 + reduced methyl viologen [Eggen 1996]
Metals and ions in Methanosarcina mazei: Iron (contains 25 mol of Fe2+ and 20 mol of S2- per mol of tetramer, the enzyme contains 2 (4Fe-4S)+ clusters) [Eggen 1996]; Nickel (contains 1.3 mol of Ni2+ per mol of tetramer) [Eggen 1996]
KM in Methanosarcina mazei: 0.12 mM for methyl viologen [Eggen 1996]; 0.9 mM for CO [Eggen 1996]
Specific activity in Methanosarcina mazei: 320 µmol/min/mg [Eggen 1996]
Subunits in Methanosarcina mazei: tetramer (2 * 19000 + 2 * 94000, alpha2beta2, SDS-PAGE) [Eggen 1996]
Molecular weight in Methanosarcina mazei: 19000 Da (2 * 19000 + 2 * 94000, alpha2beta2, SDS-PAGE) [Eggen 1996]; 94000 Da (2 * 19000 + 2 * 94000, alpha2beta2, SDS-PAGE) [Eggen 1996]
pH optimum in Methanosarcina mazei: 8-9 [Eggen 1996]
pH range in Methanosarcina mazei: 6.5-9 (pH 6.5: about 25% of maximal activity, pH 8-9: maximal activity) [Eggen 1996]

Protein in Bradyrhizobium japonicum: gram-negativ soil bacterium [Lorite 2000]
Cofactors in Bradyrhizobium japonicum: flavin adenine dinucleotide (1.99 mol flavin/mol enzyme) [Lorite 2000]; molybdopterin cytosine dinucleotide [Lorite 2000]
Metals and ions in Bradyrhizobium japonicum: Molybdenum (2.29 mol/mol enzyme) [Lorite 2000]
Specific activity in Bradyrhizobium japonicum: 0.0577 µmol/min/mg [Lorite 2000]
Subunits in Bradyrhizobium japonicum: hexamer (L2,M2,S2, 2 * 75000 + 2 * 28400 + 2 * 17200, SDS-PAGE) [Lorite 2000]
Molecular weight in Bradyrhizobium japonicum: 17200 Da (L2,M2,S2, 2 * 75000 + 2 * 28400 + 2 * 17200, SDS-PAGE) [Lorite 2000]; 28400 Da (L2,M2,S2, 2 * 75000 + 2 * 28400 + 2 * 17200, SDS-PAGE) [Lorite 2000]; 75000 Da (L2,M2,S2, 2 * 75000 + 2 * 28400 + 2 * 17200, SDS-PAGE) [Lorite 2000]; 230000 Da (native PAGE) [Lorite 2000]; 235000 Da (gel filtration) [Lorite 2000]
Purification in Bradyrhizobium japonicum: anion-exchange, hydrophobic interaction, gel filtration [Lorite 2000]

Protein in Clostridium carboxidivorans: studied in [Carlson 2017]
Substrates and products in Clostridium carboxidivorans: CO + H2O + 2 oxidized ferredoxin <=> CO2 + 2 reduced ferredoxin + 2 H+ [Carlson 2017]; CO2 + 2 reduced ferredoxin + 2 H+ <=> CO + H2O + 2 oxidized ferredoxin [Carlson 2017]
Metals and ions in Clostridium carboxidivorans: Ni2+ (required. Nickel is inserted into CODH without the need to express the native Ni insertase protein) [Carlson 2017]
Activators (+) in Clostridium carboxidivorans: H2 (externally added H2 enhances the CODH-catalyzed CO formation from CO2 reduction) [Carlson 2017]
Inhibitors (-) in Clostridium carboxidivorans: CO (substrate inhibition. Increasing CO concentrations in the gas phase inhibit CODH activity) [Carlson 2017]
Function in Clostridium carboxidivorans: physiological function (functional expression of the CODH/acetyl-CoA synthase ACS complex in Clostridium acetobutylicum, engineered to express CODH alone or together with the ACS. Both strains exhibit CO2 reduction and CO oxidation activities. CODH uses a native C. acetobutylicum ferredoxin as an electron carrier for CO2 reduction. Heterologous CODH activity depends on actively growing cells and requires the addition of nickel, which is inserted into CODH without the need to express the native Ni insertase protein. Increasing CO concentrations in the gas phase inhibit CODH activity and alter the metabolite profile of the CODH-expressing cells) [Carlson 2017]
Subunits in Clostridium carboxidivorans: tetramer (2 * 67600, CODH-subunit, 2 * 77500, ACS-subunit, SDS-PAGE) [Carlson 2017]
Molecular weight in Clostridium carboxidivorans: 300000 Da (gel filtration) [Carlson 2017]
Names used in Clostridium carboxidivorans: CODH [Carlson 2017]

Protein in Hydrogenophaga pseudoflava: studied in [Kang 1999]
Cofactors in Hydrogenophaga pseudoflava: flavin adenine dinucleotide (cofactor is released upon treatment with guanidine-HCl, SDS, heat or acid) [Kang 1999]; molybdopterin cytosine dinucleotide (cofactor is released upon treatment with guanidine-HCl, SDS, heat or acid) [Kang 1999]
Metals and ions in Hydrogenophaga pseudoflava: Iron (0.58, 0.67 and 1.96 atoms of iron per mol of large, medium- and small subunit, two iron-sulfur centers are associated with the small subunit) [Kang 1999]
Subunits in Hydrogenophaga pseudoflava: hexamer (L2,M2,S2, 2 * 87224 + 2 * 30694 + 2 * 17752, deduced from gene sequence, SDS-PAGE) [Kang 1999]
Molecular weight in Hydrogenophaga pseudoflava: 17752 Da (L2,M2,S2, 2 * 87224 + 2 * 30694 + 2 * 17752, deduced from gene sequence, SDS-PAGE) [Kang 1999]; 30694 Da (L2,M2,S2, 2 * 87224 + 2 * 30694 + 2 * 17752, deduced from gene sequence, SDS-PAGE) [Kang 1999]; 87224 Da (L2,M2,S2, 2 * 87224 + 2 * 30694 + 2 * 17752, deduced from gene sequence, SDS-PAGE) [Kang 1999]
Storage in Hydrogenophaga pseudoflava: 4°C, 1 month, 100% inactivation [Kang 1999]

Protein in Mycobacterium tuberculosis: studied in [Park 2007]
Substrates and products in Mycobacterium tuberculosis: CO + H2O + 2-(4-iodophenyl)-3-(4-nitrophenyl)-2H-tetrazolium chloride -> CO2 + reduced 2-(4-iodophenyl)-3-(4-nitrophenyl)-2H-tetrazolium chloride [Park 2007]
Activators (+) in Mycobacterium tuberculosis: sodium nitroprusside (5 mM sodium nitroprusside induces CO-DH gene expression after 20 min exposure) [Park 2007]; sodium nitroprusside (activity increases in the presence of 5 mM sodium nitroprusside during 20 min incubation) [Park 2007]
Specific activity in Mycobacterium tuberculosis: 0.0099 µmol/min/mg (at 37°C) [Park 2007]
Cloning in Mycobacterium tuberculosis: expressed in Escherichia coli DH5 alpha cells [Park 2007]
Names used in Mycobacterium tuberculosis: CO dehydrogenase [Park 2007]; CO-DH [Park 2007]; CO-DH (possesses also nitric oxid dehydrogenase activity in mycobacteria) [Park 2007]

Protein in Mycolicibacterium vaccae: strain ATCC 15483 [Park 2007]
Substrates and products in Mycolicibacterium vaccae: CO + H2O + 2-(4-iodophenyl)-3-(4-nitrophenyl)-2H-tetrazolium chloride -> CO2 + reduced 2-(4-iodophenyl)-3-(4-nitrophenyl)-2H-tetrazolium chloride [Park 2007]
Activators (+) in Mycolicibacterium vaccae: sodium nitroprusside (5 mM sodium nitroprusside induces CO-DH gene expression after 20 min exposure) [Park 2007]; sodium nitroprusside (activity increases in the presence of 5 mM sodium nitroprusside during 20 min incubation) [Park 2007]
Specific activity in Mycolicibacterium vaccae: 0.0175 µmol/min/mg (at 37°C) [Park 2007]
Cloning in Mycolicibacterium vaccae: expressed in Escherichia coli DH5 alpha cells [Park 2007]
Names used in Mycolicibacterium vaccae: CO dehydrogenase [Park 2007]; CO-DH [Park 2007]; CO-DH (possesses also nitric oxid dehydrogenase activity in mycobacteria) [Park 2007]

Protein in Acetobacterium woodii: studied in [Fuchs 1986, Wood 1986]
Natural substrates and products in Acetobacterium woodii: CO + H2O + electron acceptor -> ? (the physiological role of the enzyme in acetyl-CoA synthesis is the reduction of CO2 to a bound CO, the physiological electron acceptor is not known and may be different in different organisms) [Fuchs 1986]; CO + H2O + electron acceptor -> ? [Wood 1986]
Substrates and products in Acetobacterium woodii: CO + H2O + methyl viologen <=> CO2 + reduced methyl viologen [Fuchs 1986]; CO + H2O + methyl viologen -> CO2 + reduced methyl viologen [Wood 1986]
Metals and ions in Acetobacterium woodii: Iron (the alphabeta dimer contains approximately 9-11 mol of iron and 12-14 mol of acid-labile sulfur per mol of dimer) [Fuchs 1986]; Nickel (the alphabeta dimer contains approximately 2 mol of nickel per mol of dimer) [Fuchs 1986]; Zinc (the alphabeta dimer contains approximately 1 mol of zinc per mol of dimer) [Fuchs 1986]

Protein in Citrobacter amalonaticus: studied in [Sundara Sekar 2014]
Substrates and products in Citrobacter amalonaticus: CO + H2O + oxidized methyl viologen -> CO2 + reduced methyl viologen + H+ [Sundara Sekar 2014]
Subunits in Citrobacter amalonaticus: homodimer (2 * 70000, SDS-PAGE) [Sundara Sekar 2014]
Molecular weight in Citrobacter amalonaticus: 70000 Da (2 * 70000, SDS-PAGE) [Sundara Sekar 2014]; 140000 Da (gel filtration) [Sundara Sekar 2014]
Cloning in Citrobacter amalonaticus: expressed in Escherichia coli BL21(DE3) cells [Sundara Sekar 2014]
Names used in Citrobacter amalonaticus: CODH [Sundara Sekar 2014]; coos (catalytic subunit) [Sundara Sekar 2014]

Protein in Desulfotomaculum nigrificans: studied in [Wang 2014]
Natural substrates and products in Desulfotomaculum nigrificans: CO + H2O + oxidized ferredoxin -> CO2 + reduced ferredoxin + H+ [Wang 2014]
Metals and ions in Desulfotomaculum nigrificans: Fe2+ (contains iron in form of Ni4Fe-4S clusters) [Wang 2014]; Ni2+ (contains nickel in form of Ni4Fe-4S clusters) [Wang 2014]
Inhibitors (-) in Desulfotomaculum nigrificans: cyanide [Wang 2014]
Names used in Desulfotomaculum nigrificans: Ni-CODH [Wang 2014]; Ni-containing carbon monoxide dehydrogenase [Wang 2014]

Protein in Archaeoglobus lithotrophicus: studied in [Vornolt 1995]
Specific activity in Archaeoglobus lithotrophicus: 0.04 µmol/min/mg (pH 7.5, 65°C, cell extract) [Vornolt 1995]
Function in Archaeoglobus lithotrophicus: physiological function (the enzyme is involved in autotrophic CO2 fixation, carbon monoxide dehydrogenase pathway) [Vornolt 1995]
Source tissue in Archaeoglobus lithotrophicus: culture condition:H2/sulfate-grown cell [Vornolt 1995]
pH optimum in Archaeoglobus lithotrophicus: 7.5 (assay at) [Vornolt 1995]
Temperature optimum in Archaeoglobus lithotrophicus: 65 °C (assay at) [Vornolt 1995]

Protein in synthetic construct: studied in [Takuma 2005]; analogue of the C-cluster of Carboxydothermus hydrogenoformans [Panda 2005]
Metals and ions in synthetic construct: copper (synthesis and characterization of dinuclear Mo-Cu complexes relevant to the active site of MoCu-enzyme by X-ray diffraction studies and by reactivity) [Takuma 2005]; Molybdenum (synthesis and characterization of dinuclear Mo-Cu complexes relevant to the active site of MoCu-enzyme by X-ray diffraction studies and by reactivity) [Takuma 2005]; Nickel (synthesis of an analogue of the C-cluster of Carboxydothermus hydrogenoformans with a planar Ni(II) site and attachment of an exo iron atom in the core unit NiFe4S5 and analysis of products) [Panda 2005]

Protein in Thermacetogenium phaeum: grows on acetate if cocultured with hydrogen-consuming methanogenic partner Methanothermobacter thermautrophicus [Hattori 2005]
Natural substrates and products in Thermacetogenium phaeum: Thermacetogenium phaeum operates the CO dehydrogenase/acetyl-CoA pathway reversibly both in acetate oxidation and in reductive acetogenesis by using the same biochemical apparatus [Hattori 2005]
Substrates and products in Thermacetogenium phaeum: CO + H2O + benzyl viologen -> CO2 + reduced benzyl viologen [Hattori 2005]
Specific activity in Thermacetogenium phaeum: 76.8 µmol/min/mg (cells grown in pure culture on pyruvate, pH 7.5, 55°C) [Hattori 2005]; 163 µmol/min/mg (cells grown syntrophically on acetate, pH 7.5, 55°C) [Hattori 2005]

References:
[DeMoll 1987] DeMoll, E.; Grahame, D.A.; Harnly, J.M.; Tsai, L.; Stadtman, T.C. Purification and properties of carbon monoxide dehydrogenase from Methanococcus vannielii (1987), J. Bacteriol., 169, 3916-3920.
[Fuchs 1986] Fuchs, G. CO2 fixation in acetogenic bacteria: variations on a theme (1986), FEMS Microbiol. Rev., 39, 181-213.
[Daniels 1977] Daniels, L.; Fuchs, G.; Thauer, R.K.; Zeikus, J.G. Carbon monoxide oxidation by methanogenic bacteria (1977), J. Bacteriol., 132, 118-126.
[Wood 1986] Wood, H.G.; Ragsdale, S.W.; Pezacka, E. The acetyl-CoA pathway of autotrophic growth (1986), FEMS Microbiol. Rev., 39, 345-362.
[Eggen 1996] Eggen, R.I.L.; van Kranenburg, R.; Vriesema, A.J.M.; Geerling, A.C.M.; Verhagen, M.F.J.M.; Hagen, W.R.; de Vos, W.M. Carbon monoxide dehydrogenase from Methanosarcina frisia Gö1 (1996), J. Biol. Chem., 271, 14256-14263.
[Jablonski 1992] Jablonski, P.E.; Ferry, J.G. Reductive dechlorination of trichloroethylene by the CO-reduced CO dehydrogenase enzyme complex from Methanosarcina thermophila (1992), FEMS Microbiol. Lett., 96, 55-60.
[Möller-Zinkhan 1990] Möller-Zinkhan, D.; Thauer, R.K. Anaerobic lactate oxidation to 3 CO2 by Archaeoglobus fulgidus via the carbon monoxide dehydrogenase pathway: demonstration of the acetyl-CoA carbon-carbon cleavage reaction in cell extract (1990), Arch. Microbiol., 153, 215-218.
[Terlesky 1988] Terlesky, K.C.; Fery, J.G. Ferredoxin requirement for electron transport from the carbon monoxide dehydrogenase complex to a membrane-bound hydrogenase in acetate-grown Methanosarcina thermophila (1988), J. Biol. Chem., 263, 4075-4079.
[Jetten 1989] Jetten, M.S.M.; Stams, A.J.M.; Zehnder, A.J.B. Purification and characterization of an oxygen-stable carbon monoxide dehydrogenase of Methanothrix soehngenii (1989), Eur. J. Biochem., 181, 437-441.
[Lu 1994] Lu, W.P.; Jablonski, P.E.; Rasche, M.; Ferry, J.G.; Ragsdale, S.W. Characterization of the metal centers of the Ni/Fe-S component of the carbon monoxide dehydrogenase enzyme complex from Methanosarcina thermophila (1994), J. Biol. Chem., 269, 9736-9742.
[Kang 1999] Kang, B.S.; Kim, Y.M. Cloning and molecular characterization of the genes for carbon monoxide dehydrogenase and localization of molybdopterin, flavin adenine dinucleotide, and iron-sulfur centers in the enzyme of Hydrogenophaga pseudoflava (1999), J. Bacteriol., 181, 5581-5590.
[Lorite 2000] Lorite, M.J.; Tachil, J.; Sanjuan, J.; Meyer, O.; Bedmar, E.J. Carbon monoxide dehydrogenase activity in Bradyrhizobium japonicum (2000), Appl. Environ. Microbiol., 66, 1871-1876.
[Takuma 2005] Takuma, M.; Ohki, Y.; Tatsumi, K. Sulfido-bridged dinuclear molybdenum-copper complexes related to the active site of CO dehydrogenase: [(dithiolate)Mo(O)S2Cu(SAr)]2- (dithiolate = 1,2-S2C6H4, 1,2-S2C6H2-3,6-Cl2, 1,2-S2C2H4) (2005), Inorg. Chem., 44, 6034-6043.
[Panda 2005] Panda, R.; Berlinguette, C.P.; Zhang, Y.; Holm, R.H. Synthesis of MFe3S4 clusters containing a planar M(II) site (M = Ni, Pd, Pt), a structural element in the C-cluster of carbon monoxide dehydrogenase (2005), J. Am. Chem. Soc., 127, 11092-11101.
[Hattori 2005] Hattori, S.; Galushko, A.S.; Kamagata, Y.; Schink, B. Operation of the CO dehydrogenase/acetyl coenzyme A pathway in both acetate oxidation and acetate formation by the syntrophically acetate-oxidizing bacterium Thermacetogenium phaeum (2005), J. Bacteriol., 187, 3471-3476.
[Park 2007] Park, S.W.; Song, T.; Kim, S.Y.; Kim, E.; Oh, J.I.; Eom, C.Y.; Kim, Y.M. Carbon monoxide dehydrogenase in mycobacteria possesses a nitric oxide dehydrogenase activity (2007), Biochem. Biophys. Res. Commun., 362, 449-453.
[Seravalli 2008b] Seravalli, J.; Ragsdale, S.W. Pulse-chase studies of the synthesis of acetyl-CoA by carbon monoxide dehydrogenase/acetyl-CoA synthase: evidence for a random mechanism of methyl and carbonyl addition (2008), J. Biol. Chem., 283, 8384-8394.
[Oh 2010] Oh, J.; Park, S.; Shin, S.; Ko, I.; Han, S.; Park, S.; Song, T.; Kim, Y. Identification of trans- and cis-control elements involved in regulation of the carbon monoxide dehydrogenase genes in Mycobacterium sp. strain JC1 DSM 3803 (2010), J. Bacteriol., 192, 3925-3933.
[Song 2010] Song, T.; Park, S.; Park, S.; Kim, J.; Yu, J.; Oh II, J.; Kim, Y. Cloning and expression analysis of the duplicated genes for carbon monoxide dehydrogenase of Mycobacterium sp. strain JC1 DSM 3803 (2010), Microbiology, 156, 999-1008.
[Vornolt 1995] Vornolt, J.; Kunow, J.; Stetter, K.; Thauer, R. Enzymes and coenzymes of the carbon monoxide dehydrogenase pathway for autotrophic CO2 fixation in Archaeoglobus lithotrophicus and the lack of carbon monoxide dehydrogenase in the heterotrophic A. profundus (1995), Arch. Microbiol., 163, 112-118.
[Beeder 1994] Beeder, J.; Nilsen, R.K.; Rosnes, J.T.; Torsvik, T.; Lien, T. Archaeoglobus fulgidus isolated from hot North Sea oil field waters (1994), Appl. Environ. Microbiol., 60, 1227-1231.
[Nishimura 2010] Nishimura, H.; Nomura, Y.; Iwata, E.; Sato, N.; Sako, Y. Purification and characterization of carbon monoxide dehydrogenase from the aerobic hyperthermophilic archaeon Aeropyrum pernix (2010), Fish. Sci., 76, 999-1006.
[Terlesky 1986] Terlesky, K.C.; Nelson, M.J.; Ferry, J.G. Isolation of an enzyme complex with carbon monoxide dehydrogenase activity containing corrinoid and nickel from acetate-grown Methanosarcina thermophila (1986), J. Bacteriol., 168, 1053-1058.
[Sundara Sekar 2014] Sundara Sekar, B.; Mohan Raj, S.; Seol, E.; Ainala, S.; Lee, J.; Park, S. Cloning and functional expression of Citrobacter amalonaticus Y19 carbon monoxide dehydrogenase in Escherichia coli (2014), Int. J. Hydrogen Energy, 39, 15446-15454.
[Wang 2014] Wang, V.C.; Ragsdale, S.W.; Armstrong, F.A. Investigations of the efficient electrocatalytic interconversions of carbon dioxide and carbon monoxide by nickel-containing carbon monoxide dehydrogenases (2014), Met. Ions Life Sci., 14, 71-97.
[Carlson 2017] Carlson, E.; Papoutsakis, E. Heterologous expression of the Clostridium carboxidivorans CO dehydrogenase alone or together with the acetyl coenzyme A synthase enables both reduction of CO2 and oxidation of CO by Clostridium acetobutylicum (2017), Appl. Environ. Microbiol., 83, e00829 .